Kinase: CASK (calcium/calmodulin dependent serine protein kinase)
Species: Homo sapiens
Database: PhosphoSitePlus kinase-substrate dataset
Notation: residue and position, then seven residues on each side, with modifiable residues in lower case

Substrates (2):
- CASK (calcium/calmodulin dependent serine protein kinase): S151 PHCVLLAsKENsAPV in Pkinase (in vitro); S155 LLAsKENsAPVKLGG in Pkinase (in vitro)
- NRXN1 (neurexin 1): S425 VKEKQPssAKsSNKN in Syndecan (in vitro); S424 VVKEKQPssAKsSNK in Syndecan (in vitro); S428 KQPssAKsSNKNKKN in Syndecan (in vitro)
